Regulon: PdxR3 regulon
Species: Arthrobacter chlorophenolicus A6
Database: RegPrecise 3
Biological process: Pyridoxine/pyridoxal homeostasis
Regulator family: GntR/MocR
Regulator locus tag: Achl_0748
Regulog: PdxR3 - Micrococcineae
Regulator type: Transcription factor
Size: 1 genes in 1 operons
Method: comparative genomics reconstruction; positions are relative to the first gene's start codon

Regulated operons:
- COG2364. Site: AGGGCCAGTAT-(3)-AAACTGGCTAT-(7)-AATGCCAGTTG at -60 (score 12.5). Genes: COG2364 (Achl_0749): predicted membrane protein.
